A drug

Properties
* Formula: MgO
* Exact mass: 39.9800
* Mol weight: 40.30

Efficacy
* Antacid, Laxative, Pharmaceutic aid (sorbent)

Class
* Gastrointestinal agent
* DG01975  Agents for peptic ulcer
* DG01954  Antacid
* DG01770  Laxative
* DG01979  Magnesium containing preparation

The drug described above: Magnesium oxide (JP18/USP)
KEGG drug D01167
Also called: Magmitt (TN)

Classification
* Anatomical Therapeutic Chemical (ATC) classification > A ALIMENTARY TRACT AND METABOLISM > A02 DRUGS FOR ACID RELATED DISORDERS > A02A ANTACIDS > A02AA Magnesium compounds > A02AA02 Magnesium oxide
* Anatomical Therapeutic Chemical (ATC) classification > A ALIMENTARY TRACT AND METABOLISM > A06 DRUGS FOR CONSTIPATION > A06A DRUGS FOR CONSTIPATION > A06AD Osmotically acting laxatives > A06AD02 Magnesium oxide
* Anatomical Therapeutic Chemical (ATC) classification > A ALIMENTARY TRACT AND METABOLISM > A12 MINERAL SUPPLEMENTS > A12C OTHER MINERAL SUPPLEMENTS > A12CC Magnesium > A12CC10 Magnesium oxide
* Therapeutic category of drugs in Japan > 2  Agents affecting individual organs > 23  Digestive organ agents > 234  Antacids > 2344  Inorganic salts
* Therapeutic category of drugs in Japan > 2  Agents affecting individual organs > 23  Digestive organ agents > 235  Purgatives, clysters > 2355  Inorganic salts
* Classification of Japanese OTC drugs > Agents for digestive organs > 14 Two or more combinations from antacids, stomachics, digestives, and intestinal regulators
* Classification of Japanese OTC drugs > Agents for digestive organs > 17 Cathartics
* Risk category of Japanese OTC drugs > Third-class OTC drugs > Inorganic and organic chemicals > Magnesium oxide
* Drug groups > Gastrointestinal agent > DG01975  Agents for peptic ulcer > DG01954  Antacid
* Drug groups > Gastrointestinal agent > DG01770  Laxative
* Drug groups > Gastrointestinal agent > DG01979  Magnesium containing preparation
* Drug classes > Gastrointestinal agent > DG01770  Laxative
* Drugs listed in the Japanese Pharmacopoeia > Chemicals

Comment
* Same as: C12567
* Therapeutic category: 2344 2355
* ATC code: A02AA02 A06AD02 A12CC10
* Product: D01167<JP>
* Product (mixture): D04364<JP> D08711<JP> D10793<JP/US>

Cross-references
* CAS: 1309-48-4
* PubChem: 7848230
* NIKKAJI: J43.884G
